Pathway: retinol metabolism
Organism: Xenopus tropicalis (Western clawed frog) (Silurana tropicalis)

Class: Cofactor metabolism

Member: Retinol dehydrogenase 10, gene rdh10, UniProt Q5XGF7, EC 1.1.1.300
  all-trans-retinol + NADP(+) = all-trans-retinal + NADPH + H(+) [RHEA:25033]
  Location: Microsome membrane; Single-pass membrane protein. Endoplasmic reticulum membrane; Single-pass membrane protein
  Function: Retinol dehydrogenase with a clear preference for NADP. Converts all-trans-retinol to all-trans-retinal. Has no detectable activity towards 11-cis-retinol, 9-cis-retinol and 13-cis-retinol (By similarity).
